(6R)-6beta-hydroxy-1,4,5,6-tetrahydronicotinamide-adenine-dinucleotide 6-epimerase
KEGG reaction R10280

## Equation
(6R)-6beta-Hydroxy-1,4,5,6-tetrahydronicotinamide-adenine dinucleotide <=> (6S)-6beta-Hydroxy-1,4,5,6-tetrahydronicotinamide-adenine dinucleotide

## Compounds
(6S)-6beta-Hydroxy-1,4,5,6-tetrahydronicotinamide-adenine dinucleotide (C04856, C21H31N7O15P2)
(6R)-6beta-Hydroxy-1,4,5,6-tetrahydronicotinamide-adenine dinucleotide (C20482, C21H31N7O15P2)

## Enzymes
NAD(P)H-hydrate epimerase (EC 5.1.99.6)
